Organism: Homo sapiens
Source: DIANA-TarBase

Experimentally supported targets (30):
CD46 CNIH1 DAB2 DNAJA1 DNAJB5 DOCK9 GLRA1 HIPK3 HNRNPA1 KLHL8 KMT2A KPNA6 LARP1 LRP10 LRRC36 MSH5 PABPC1 POMT2 PRRC2A RAB11FIP1 RESF1 SFT2D2 SLC7A11 SNRNP27 SSR3
SYVN1 TSTD2 UBE2D3 UBE2Q1 UQCC1

microRNA: hsa-miR-197-5p
